A KEGG ortholog group

Reactions catalysed:
* Nitrite + Acceptor + H2O <=> Nitrate + Reduced acceptor (R00798)

Pathways:
* Nitrogen metabolism (map00910)
* Metabolic pathways (map01100)
* Microbial metabolism in diverse environments (map01120)
* Nitrogen cycle (map01310)

Modules:
* Assimilatory nitrate reduction, nitrate => ammonia (M00531)

The ortholog described above: assimilatory nitrate reductase electron transfer subunit
KEGG ortholog K00360
Symbol: nasB
EC: 1.7.99.-

References:
* Ogawa K et al. The nasB operon and nasA gene are required for nitrate/nitrite assimilation in Bacillus subtilis. J Bacteriol 177:1409-13 (1995) PMID:7868621
